Pathway: L-arginine degradation via ADI pathway
Organism: Campylobacter concisus (strain 13826)

Class: Amino-acid degradation

Sub-pathway: carbamoyl phosphate from L-arginine
Step 2 of 2: Ornithine carbamoyltransferase, gene arcB (Ccon26_06440), UniProt A7ZCL8, EC 2.1.3.3
  carbamoyl phosphate + L-ornithine = L-citrulline + phosphate + H(+) [RHEA:19513]
  Location: Cytoplasm
  Evidence for the pathway: by sequence model
